Candidate Homo sapiens genes, from OCR of the figure and alias matching: GRB2, PTEN, PDK1

Caption: Schematic illustration of the TRK signaling pathway and its role to cell differentiation. Created with BioRender.com.
Paper: NTRK Fusions in a Sarcomas Series: Pathology, Molecular and Clinical Aspects. Vasiliki Siozopoulou, et al. Pathol Oncol Res. 2022;28:1610423. PMC9130470, F3
Pathway figure: NTRK Fusions in a Sarcomas Series: Pathology, Molecular and Clinical Aspects
